Cobalamin regulon
Roseiflexus sp. RS-1, RegPrecise 3

Biological process: Cobalamin biosynthesis
Effector: Adenosylcobalamin
Regulator family: RF00174
Regulog: Cobalamin - Chloroflexia
Regulator type: RNA regulatory element
Size: 32 genes in 3 operons
Method: comparative genomics reconstruction; positions are relative to the first gene's start codon

Regulated operons:
- RoseRS_3103-RoseRS_3102-RoseRS_3101-RoseRS_3100-cobN-RoseRS_3098. Element: TAAACCTTTCAAACG... at -344 (score 63.8). Genes: RoseRS_3103: hypothetical protein; RoseRS_3102: Core component MTH452 of predicted ECF transporter; RoseRS_3101: Transmembrane component of energizing module of ECF transporters; RoseRS_3100: Duplicated ATPase component of energizing module of ECF transporters / ATPase component of general energizing module of ECF transporters; cobN (RoseRS_3099): Cobaltochelatase subunit CobN; RoseRS_3098: hypothetical protein.
- btuR-cobN-cobT-cbiM-cbiN-cbiQ-cbiO-cbiB-cbiX-wrbA-cbiC-cbiD-cbiET-cbiL-cbiF-cbiGH-cobA-cbiA-cobU-cobD-cbiP. Element: AATGCAACGACCGTC... at -361 (score 62). Genes: btuR (RoseRS_0557): Cob(I)alamin adenosyltransferase (EC 2.5.1.17); cobN (RoseRS_0558): CobN component of cobalt chelatase involved in B12 biosynthesis; cobT (RoseRS_0559): Nicotinate-nucleotide--dimethylbenzimidazole phosphoribosyltransferase (EC 2.4.2.21); cbiM (RoseRS_0560): Substrate-specific component CbiM of cobalt ECF transporter; cbiN (RoseRS_0561): Additional substrate-specific component CbiN of cobalt ECF transporter; cbiQ (RoseRS_0562): Transmembrane component CbiQ of energizing module of cobalt ECF transporter; cbiO (RoseRS_0563): ATPase component CbiO of energizing module of cobalt ECF transporter; cbiB (RoseRS_0564): Adenosylcobinamide-phosphate synthase; cbiX (RoseRS_0565): Sirohydrochlorin cobaltochelatase (EC 4.99.1.3); wrbA (RoseRS_0566): multimeric flavodoxin WrbA-like protein; cbiC (RoseRS_0567): Cobalt-precorrin-8x methylmutase (EC 5.4.1.2); cbiD (RoseRS_0568): Cobalt-precorrin-6 synthase, anaerobic; cbiET (RoseRS_0569): Cobalt-precorrin-6y C5-methyltransferase (EC 2.1.1.-) / Cobalt-precorrin-6y C15-methyltransferase [decarboxylating] (EC 2.1.1.-); cbiL (RoseRS_0570): Cobalt-precorrin-2 C20-methyltransferase (EC 2.1.1.130); cbiF (RoseRS_0571): Cobalt-precorrin-4 C11-methyltransferase (EC 2.1.1.133); cbiGH (RoseRS_0572): Cobalamin biosynthesis protein CbiG / Cobalt-precorrin-3b C17-methyltransferase; cobA (RoseRS_0573): Uroporphyrinogen-III methyltransferase (EC 2.1.1.107); cbiA (RoseRS_0574): Cobyrinic acid A,C-diamide synthase; cobU (RoseRS_0575): Adenosylcobinamide-phosphate guanylyltransferase (EC 2.7.7.62); cobD (RoseRS_0576): L-threonine 3-O-phosphate decarboxylase (EC 4.1.1.81); cbiP (RoseRS_0577): Cobyric acid synthase.
- RoseRS_3085-btuF-cbiW-btuC-btuD. Element: CAAGTGAATACCATC... at -197 (score 65.4). Genes: RoseRS_3085: hypothetical protein; btuF (RoseRS_3086): Vitamin B12 ABC transporter, B12-binding component BtuF; cbiW (RoseRS_3087): ferredoxin-like protein; btuC (RoseRS_3088): Vitamin B12 ABC transporter, permease component BtuC; btuD (RoseRS_3089): Vitamin B12 ABC transporter, ATP-binding component BtuD.
